Organism: Bradyrhizobium diazoefficiens (strain JCM 10833 / BCRC 13528 / IAM 13628 / NBRC 14792 / USDA 110)

Sub-pathway: L-ornithine and N-acetyl-L-glutamate from L-glutamate and N(2)-acetyl-L-ornithine (cyclic)
Step 1 of 1: Arginine biosynthesis bifunctional protein ArgJ, gene argJ (blr0206), UniProt P59610, EC 2.3.1.35, 2.3.1.1
  N(2)-acetyl-L-ornithine + L-glutamate = N-acetyl-L-glutamate + L-ornithine [RHEA:15349]
  L-glutamate + acetyl-CoA = N-acetyl-L-glutamate + CoA + H(+) [RHEA:24292]
  Location: Cytoplasm
  Evidence for the pathway: by sequence model

Sub-pathway: N(2)-acetyl-L-ornithine from L-glutamate
Step 1 of 4: Arginine biosynthesis bifunctional protein ArgJ, gene argJ (blr0206), UniProt P59610, EC 2.3.1.35, 2.3.1.1
  N(2)-acetyl-L-ornithine + L-glutamate = N-acetyl-L-glutamate + L-ornithine [RHEA:15349]
  L-glutamate + acetyl-CoA = N-acetyl-L-glutamate + CoA + H(+) [RHEA:24292]
  Location: Cytoplasm
  Function: Catalyzes two activities which are involved in the cyclic version of arginine biosynthesis: the synthesis of N-acetylglutamate from glutamate and acetyl-CoA as the acetyl donor, and of ornithine by transacetylation between N(2)-acetylornithine and glutamate.
  Evidence for the pathway: by sequence model
Step 2 of 4: Acetylglutamate kinase, gene argB (blr8101), UniProt Q89BP7, EC 2.7.2.8
  N-acetyl-L-glutamate + ATP = N-acetyl-L-glutamyl 5-phosphate + ADP [RHEA:14629]
  Location: Cytoplasm
  Function: Catalyzes the ATP-dependent phosphorylation of N-acetyl-L-glutamate.
  Evidence for the pathway: by sequence model
Step 4 of 4: Acetylornithine aminotransferase 1, gene argD1 (blr1098), UniProt Q89VE9, EC 2.6.1.11
  N(2)-acetyl-L-ornithine + 2-oxoglutarate = N-acetyl-L-glutamate 5-semialdehyde + L-glutamate [RHEA:18049]
  Cofactors: pyridoxal 5'-phosphate
  Location: Cytoplasm
  Evidence for the pathway: by sequence model
Step 4 of 4: Acetylornithine aminotransferase 2, gene argD2 (blr4582), UniProt Q89LG2, EC 2.6.1.11
  N(2)-acetyl-L-ornithine + 2-oxoglutarate = N-acetyl-L-glutamate 5-semialdehyde + L-glutamate [RHEA:18049]
  Cofactors: pyridoxal 5'-phosphate
  Location: Cytoplasm
  Evidence for the pathway: by sequence model

Sub-pathway: carbamoyl phosphate from bicarbonate
Step 1 of 1: Carbamoyl phosphate synthase small chain, gene carA (blr7371), UniProt Q89DR8, EC 6.3.5.5
  hydrogencarbonate + L-glutamine + 2 ATP + H2O = carbamoyl phosphate + L-glutamate + 2 ADP + phosphate + 2 H(+) [RHEA:18633]
  L-glutamine + H2O = L-glutamate + NH4(+) [RHEA:15889]
  Function: Small subunit of the glutamine-dependent carbamoyl phosphate synthetase (CPSase). CPSase catalyzes the formation of carbamoyl phosphate from the ammonia moiety of glutamine, carbonate, and phosphate donated by ATP, constituting the first step of 2 biosynthetic pathways, one leading to arginine and/or urea and the other to pyrimidine nucleotides. The small subunit (glutamine amidotransferase) binds and cleaves glutamine to supply the large subunit with the substrate ammonia.
  Evidence for the pathway: by sequence model

Sub-pathway: L-arginine from L-ornithine and carbamoyl phosphate
Step 1 of 3: Ornithine carbamoyltransferase, gene argF (blr1099), UniProt Q89VE8, EC 2.1.3.3
  carbamoyl phosphate + L-ornithine = L-citrulline + phosphate + H(+) [RHEA:19513]
  Location: Cytoplasm
  Evidence for the pathway: by sequence model
Step 2 of 3: Argininosuccinate synthase, gene argG (bll0522), UniProt P59607, EC 6.3.4.5
  L-citrulline + L-aspartate + ATP = 2-(N(omega)-L-arginino)succinate + AMP + diphosphate + H(+) [RHEA:10932]
  Location: Cytoplasm
Step 3 of 3: Argininosuccinate lyase, gene argH (blr1381), UniProt P59613, EC 4.3.2.1
  2-(N(omega)-L-arginino)succinate = fumarate + L-arginine [RHEA:24020]
  Location: Cytoplasm
  Evidence for the pathway: by sequence model

Pathway: L-arginine biosynthesis (amino-acid biosynthesis) in Bradyrhizobium diazoefficiens (strain JCM 10833 / BCRC 13528 / IAM 13628 / NBRC 14792 / USDA 110).
